Equation: NH4(+) + ATP = phosphoramidate + ADP + 2 H(+)
Left side:
- NH4(+) [ammonium]: CHEBI:28938; formula H4N, charge 1; SMILES [NH4+]
- ATP [ATP(4−)]: CHEBI:30616; formula C10H12N5O13P3, charge -4; SMILES Nc1ncnc2c1ncn2[C@@H]1O[C@H](COP(=O)([O-])OP(=O)([O-])OP(=O)([O-])[O-])[C@@H](O)[C@H]1O
Right side:
- phosphoramidate: CHEBI:29920; formula H2NO3P, charge -2; SMILES NP(=O)([O-])[O-]
- ADP [ADP(3−)]: CHEBI:456216; formula C10H12N5O10P2, charge -3; SMILES Nc1ncnc2c1ncn2[C@@H]1O[C@H](COP(=O)([O-])OP(=O)([O-])[O-])[C@@H](O)[C@H]1O
- 2 x H(+) [hydron]: CHEBI:15378; formula H, charge 1; SMILES [H+]
Reaction SMILES (left to right): [H][N+]([H])([H])[H].NC1=NC=NC2=C1N=CN2[C@@H]1O[C@H](COP(=O)([O-])OP(=O)([O-])OP(=O)([O-])[O-])[C@@H](O)[C@H]1O>>NP(=O)([O-])[O-].NC1=NC=NC2=C1N=CN2[C@@H]1O[C@H](COP(=O)([O-])OP(=O)([O-])[O-])[C@@H](O)[C@H]1O.[H+].[H+]
Status: approved, chemically balanced.

Literature: PMID:5647264

Enzyme classification: EC 2.7.3.8, ammonia kinase
Gene Ontology function: GO:0047666 ammonia kinase activity
Cross-references: MetaCyc AMMONIA-KINASE-RXN; KEGG R00141
Rhea entry RHEA:11024.
